Thermodynamics of the reactions of phosphoglucomutase (EC 5.4.2.2), NIST TECRDB

D-fructose 6-phosphate(aq) + D-glucose 1,6-diphosphate(aq) =-D-glucose 6-phosphate(aq) + D-fructose 1,6-bisphosphate(aq)
  Passonneau J.V.; Lowry O.H.; Schulz D.W.; Brown J.G.; J. Biol. Chem.; 244 902 (1969). Method: fluorimetry. Buffer: imidazole (0.05 mol dm-3) + HCl.
  - K' 12, T 311.15 K, pH 7, rating B
D-glucosamine 6-phosphate(aq) = D-glucosamine 1-phosphate(aq)
  Brown D.H.; J. Biol. Chem.; 204 877 (1953). Method: enzymatic assay.
  - K' 0.28, T 303.15 K, pH 7.8, rating C
  - K' 0.24, T 303.15 K, pH 7.53, rating C
  - K' 0.28, T 303.15 K, pH 7.11, rating C
-D-glucose 1-phosphate(aq) =-D-glucose 6-phosphate(aq)
  Goldberg R.N.; Tewari Y.B.; J. Biol. Chem.; 264 9897 (1989). Method: HPLC. Buffer: Tris (0.1 mol dm-3) + HCl.
  - K' 17.1, T 298.15 K, pH 8.48, rating A
-D-glucose 1-phosphate(aq) =-D-glucose 6-phosphate(aq)
  Colowick S.P.; Sutherland E.W.; J. Biol. Chem.; 144 423 (1942). Buffer: barbital (0.025 mol dm-3).
  - K' 19.8, T 293.15 K, pH 7.5, rating C
  - K' 16.2, T 313.15 K, pH 7.5, rating C
  - K' 17.2, T 303.15 K, pH 7.5, rating C
-D-glucose 1-phosphate(aq) =-D-glucose 6-phosphate(aq)
  Guynn R.W.; Veloso D.; Lawson J.W.R.; Veech R.L.; Biochem. J.; 140 369 (1974). Method: enzymatic assay and spectrophotometry. Buffer: Tris + HCl.
  - K' 17.4, T 311.15 K, pH 7.04, pMg 3.1, I 0.25 M, rating A
-D-glucose 1-phosphate(aq) =-D-glucose 6-phosphate(aq)
  McCoy E.E.; Najjar V.A.; J. Biol. Chem.; 234 3017 (1959). Method: enzymatic assay. Buffer: histidine (0.04 mol dm-3).
  - K' 17.2, T 303.15 K, pH 7.5, rating C
-D-glucose 1-phosphate(aq) =-D-glucose 6-phosphate(aq)
  Atkinson M.R.; Johnson E.; Morton R.K.; Nature; 184 1925 (1959). Method: enzymatic assay and spectrophotometry. Buffer: NaOH + HCl.
  - K' 17, T 298.15 K, pH 7, rating B